PC (Homo sapiens): relations recorded in Comparative Toxicogenomics Database
Pathway Commons computed the links between genes from records about chemicals. Many just mean that two genes share a chemical or a treatment in the cited papers.

PC catalyses a step that follows the step catalysed by AGL [PMID 23504317, 24700805]; AHR [PMID 8738555, 23504317]; FAM66C [PMID 23504317, 34418280]; FGF21 [PMID 15902306, 23504317]; G3BP1 [PMID 23504317, 35945655]; HNF1B [PMID 23504317, 32623698]; IGF1 [PMID 23504317, 29330302]; INS [PMID 3511099, 7956951, 8725009, 8895337, 9589670, 11162573 and 20 more]; KCND2 [PMID 23504317, 34418280]; LPL [PMID 20628023, 23504317]; MIR23B [PMID 23504317, 34418280]; NR1I2 [PMID 23504317, 24204015, 26616219]; PKM [PMID 22574221, 23504317]; PPARG [PMID 23504317, 32623698]; RETN [PMID 14671216, 23504317]; RNASEL [PMID 23504317, 24651439]; SGK2 [PMID 23504317, 24204015]; SLC2A1 [PMID 21265952, 23504317, 23615963]; SLC5A1 [PMID 23504317, 23927891]; TNF [PMID 7956951, 20943792, 23504317]; YWHAZ [PMID 23504317, 35945655].
PC controls consumption of Glucose [PMID 23504317].
PC has its expression controlled by TGFB1 [PMID 30165855].
PC has its state changed by AQP7 [PMID 11972053, 32406909]; AQP9 [PMID 11972053, 19341753, 32406909]; AS3MT [PMID 28537708, 32406909]; CTSL [PMID 23968587, 32406909]; GSTO1 [PMID 16930657, 32406909]; PNP [PMID 12928150, 19248796, 32406909]; SLCO1B1 [PMID 16479312, 32406909].
PC is affected by 17beta-estradiol [PMID 30165855]; 2,2',5,5'-tetrachlorobiphenyl [PMID 36804509]; 2,3,7,8-tetrachlorodibenzodioxine [PMID 20106945, 21632981, 22298810, 26238291, 33387578]; 2-amino-14,16-dimethyloctadecan-3-ol [PMID 32044396]; 4,4'-sulfonyldiphenol [PMID 31601247]; Aflatoxin B2 alpha [PMID 30157460]; Bisphenol B [PMID 34186270]; CGP 52608 [PMID 28238834]; Cuprizon [PMID 34122009]; N(alpha)-methyl-L-tryptophan [PMID 31054353]; S-(1,2-dichlorovinyl)-L-cysteine [PMID 35811015]; Selenium [PMID 19244175]; acrolein [PMID 32699268]; acrylamide [PMID 32763439]; aflatoxin B1 [PMID 22100608, 27153756, 33354967]; all-trans-retinoic acid [PMID 23724009]; alpha-pinene [PMID 32699268]; aristolochic acid A [PMID 33212167]; arsenite(3-) [PMID 32406909]; benzatropine [PMID 34122009]; benzo[a]pyrene [PMID 21632981, 22316170, 27901495, 30157460, 32717239]; benzo[e]pyrene [PMID 30157460]; beta-naphthoflavone [PMID 19737606]; bisphenol A [PMID 31601247, 34186270]; bisphenol F [PMID 34186270].
PC is affected by cyclosporin A [PMID 20106945, 25562108]; doxorubicin [PMID 29803840]; fulvestrant [PMID 31601247]; glycidyl methacrylate [PMID 36641056]; ivermectin [PMID 32959892]; lipopolysaccharide [PMID 35811015]; methapyrilene [PMID 30157460]; mifepristone [PMID 17584828, 25972201]; nickel atom [PMID 25583101]; niclosamide [PMID 22576131]; obeticholic acid [PMID 27939613]; ozone [PMID 32699268]; sodium arsenite [PMID 24866292, 29459688]; sulforaphane [PMID 31838189]; temozolomide [PMID 31758290]; thimerosal [PMID 27188386]; valproic acid [PMID 29154799]; volatile organic compound [PMID 32699268]; vorinostat [PMID 27188386].
PC is in a complex with G3BP1; RORA.